CHEBI:166824+CHEBI:53000+HLA-DRA+HLA-DRB4
Organism: Homo sapiens
Identifier: complex of CHEBI:166824_CHEBI:53000_P01903_P13762

Regulation collected from pathway and interaction resources:
1. LAG3 (Lymphocyte activation gene 3 protein) inhibits CHEBI:166824+CHEBI:53000+HLA-DRA+HLA-DRB4 [SIGNOR; PMID 35413245]